Model Status (CellML model, repository ModelEngineering/ExplorerSB)

Publication: PMID 17234962

This CellML model is known to run in both COR and OpenCell to recreate the original results. This model is valid CellML and has consistent units
ABSTRACT: Catecholaminergic polymorphic ventricular tachycardia is a heritable arrhythmia unmasked by exertion or stress and is characterized by triggered activity and sudden cardiac death. In this study, we simulated mutations in 2 genes linked to catecholaminergic polymorphic ventricular tachycardia, the first located in calsequestrin (CSQN2) and the second in the ryanodine receptor (RyR2). The aim of the study was to investigate the mechanistic basis for spontaneous Ca2 release events that lead to delayed afterdepolarizations in affected patients. Sarcoplasmic reticulum (SR) luminal Ca2 sensing was incorporated into a model of the human ventricular myocyte, and CSQN2 mutations were modeled by simulating disrupted RyR2 luminal Ca2 sensing. In voltage-clamp mode, the mutant CSQN2 model recapitulated the smaller calcium transients, smaller time to peak calcium transient, and accelerated recovery from inactivation seen in experiments. In current clamp mode, in the presence of stimulation, we observed delayed afterdepolarizations, suggesting that accelerated recovery of RyR2 induced by impaired luminal Ca2 sensing underlies the triggered activity observed in mutant CSQN2-expressing myocytes. In current-clamp mode, in a model of mutant RyR2 that is characterized by reduced FKBP12.6 binding to the RyR2 on stimulation, the impaired coupled gating characteristic of these mutations was modeled by reducing cooperativity of RyR2 activation. In current-clamp mode, the mutant RyR2 model exhibited increased diastolic RyR2 open probability that resulted in formation of delayed afterdepolarizations. In conclusion, these minimal order models of mutant CSQN2 and RyR2 provide plausible mechanisms by which defects in RyR2 gating may lead to the cellular triggers for arrhythmia, with implications for the development of targeted therapy.
Mechanisms of Abnormal Calcium Homeostasis in Mutations Responsible for Catecholaminergic Polymorphic Ventricular Tachycardia, Vivek Iyer, Roger J. Hajjar, Antonis A. Armoundas, 2007, Circulation Research, 100, e22-31. PubMed ID: 17234962.

Component environment
  values: iso = 0, CSQN2 = 0, RyR2 = 0
Component COMPUTE_CONCENTRATION_AND_VOLTAGE_DERIVATIVES
  values: Faraday = 96.5 coulomb per millimole, Temp = 310 kelvin, Rgas = 8.315 joule per mole kelvin, Acap = 0.0001534 cm2, Vmyo = 2.584e-05 uL, VJSR = 1.6e-07 uL, VNSR = 2.1e-06 uL, VSS = 1.2e-09 uL, Nai = 9.85573 mM, Ki = 125.427 mM, Cai = 0.000363969 mM, CaSS = 0.000506604 mM, CaJSR = 0.421937 mM, CaNSR = 0.423552 mM, V = -86.7262 mV, Ko = 4 mM, Nao = 138 mM, Cao = 2 mM
  RT_over_F = Rgas * Temp / Faraday
  C = Acap * 0.001
  a1 = C / (Vmyo * Faraday)
  a2 = C / (2 * VSS * Faraday)
  d(Nai)/dtime = (-(INa + INab + 3 * (INaCa + INaK) + IKv14_Na)) * a1
  d(Ki)/dtime = (-(IKr + IKs + IK1 + ICaK + i_Stim - 2 * INaK + IKv43 + IKv14_K)) * a1
  d(Cai)/dtime = beta_i * (Jxfer - Jup - Jtrpn - (ICab - 2 * INaCa + IpCa) * 0.5 * a1)
  d(CaSS)/dtime = beta_SS * (Jrel * VJSR / VSS - Jxfer * Vmyo / VSS - ICa * a2)
  d(CaJSR)/dtime = beta_JSR * (Jtr - Jrel)
  d(CaNSR)/dtime = Jup * Vmyo / VNSR - Jtr * VJSR / VNSR
  i_tot = INa + ICa + ICaK + IKr + IKs + IK1 + INaCa + INaK + Ito1 + IpCa + ICab + INab + i_Stim
  d(V)/dtime = -i_tot
Component I_stimulus
  values: stim_period = 500 ms, stim_duration = 3 ms, stim_amplitude = -15 uA per uF, stim_offset = 100 ms
  past = floor(time / stim_period) * stim_period
  i_Stim = {stim_amplitude if time - past >= stim_offset and time - past <= stim_offset + stim_duration; otherwise 0}
Component COMPUTE_INTRACELLULAR_CALCIUM_FLUXES
  values: Kfb = 0.000168 mM, Nfb = 1.2, Krb = 3.29 mM, Nrb = 1, KSR = 1.2 mM, vmaxf = 7.48e-05 per ms, vmaxr = 0.000318 per ms, v1 = 1.8 per ms, tautr = 0.5747 ms, tauxfer = 26.7 ms
  fb = (Cai / Kfb)^Nfb
  rb = (CaNSR / Krb)^Nrb
  Jup = {KSR * (vmaxf * fb - vmaxr * rb) / (1 + fb + rb) if iso = 0; otherwise 1.5 * KSR * (vmaxf * fb - vmaxr * rb) / (1 + fb + rb)}
  Jrel = v1 * (O1_RyR + O2_RyR) * (CaJSR - CaSS)
  Jtr = (CaNSR - CaJSR) / tautr
  Jxfer = (CaSS - Cai) / tauxfer
Component COMPUTE_Jtrpn_and_BUFFER_SCALE_FACTORS
  values: LTRPNtot = 0.07 mM, HTRPNtot = 0.14 mM, khtrpn_plus = 20 per mM per ms, khtrpn_minus = 6.6e-05 per ms, kltrpn_plus = 40 per mM per ms, kltrpn_minus = 0.04 per ms, CMDNtot = 0.05 mM, EGTAtot = 0 mM, KmCMDN = 0.00238 mM, KmCSQN = 0.8 mM, KmEGTA = 0.00015 mM, LTRPNCa = 0.280466, HTRPNCa = 0.993478
  CSQNtot = {15 if RyR2 = 1; otherwise 0.5 * 15}
  dLTRPNCa = kltrpn_plus * Cai * (1 - LTRPNCa) - kltrpn_minus * LTRPNCa
  dHTRPNCa = khtrpn_plus * Cai * (1 - HTRPNCa) - khtrpn_minus * HTRPNCa
  d(LTRPNCa)/dtime = dLTRPNCa
  d(HTRPNCa)/dtime = dHTRPNCa
  Jtrpn = LTRPNtot * dLTRPNCa + HTRPNtot * dHTRPNCa
  beta_SS = 1 / (1 + CMDNtot * KmCMDN / (CaSS + KmCMDN)^2 + EGTAtot * KmEGTA / (CaSS + KmEGTA)^2)
  beta_JSR = 1 / (1 + CSQNtot * KmCSQN / (CaJSR + KmCSQN)^2)
  beta_i = 1 / (1 + CMDNtot * KmCMDN / (Cai + KmCMDN)^2 + EGTAtot * KmEGTA / (Cai + KmEGTA)^2)
Component COMPUTE_DERIVATIVES_OF_RyR_RECEPTOR_STATES
  values: kaplus = 0.01215 per uM4 per ms, kaminus = 0.576 per ms, kbplus = 0.00405 per uM3 per ms, kbminus = 1.93 per ms, kcplus = 0.1 per ms, kcminus = 0.0008 per ms, ncoop = 4, mcoop = 3, kryr = 1, HmaxC1O1 = 0.5, HmaxC2O1 = 0.5, Hmin = 5, H50C1O1 = 1 mM, H50O1C2 = 1 mM, HN = 2.5, C1_RyR = 0.132071, O2_RyR = 3.11351e-07, C2_RyR = 0.866792, O1_RyR = 0.00113685
  HmaxO1C2 = {0.2 if CSQN2 = 1; otherwise 0.5}
  H50C2O1 = {0.5 if CSQN2 = 1; otherwise 1}
  klumenC1O1 = HmaxC1O1 - (HmaxC1O1 - Hmin) / (1 + (H50C1O1 / CaJSR)^HN)
  klumenO1C2 = HmaxO1C2 - (HmaxO1C2 - Hmin) / (1 + (H50O1C2 / CaJSR)^HN)
  klumenC2O1 = HmaxC2O1 - (HmaxC2O1 - Hmin) / (1 + (H50C2O1 / CaJSR)^HN)
  dC1_RyR = (-kaplus) * klumenC1O1 * (CaSS * 1000)^(ncoop * kryr) * C1_RyR + kaminus * O1_RyR
  dO2_RyR = kbplus * (CaSS * 1000)^(mcoop * kryr) * O1_RyR - kbminus * O2_RyR
  dC2_RyR = kcplus / klumenO1C2 * O1_RyR - kcminus * klumenC2O1 * C2_RyR
  dO1_RyR = -(dC1_RyR + dO2_RyR + dC2_RyR)
  d(C1_RyR)/dtime = dC1_RyR
  d(O2_RyR)/dtime = dO2_RyR
  d(C2_RyR)/dtime = dC2_RyR
  d(O1_RyR)/dtime = dO1_RyR
Component COMPUTE_DERIVATIVES_OF_LTYPE_CHANNEL_STATES
  values: fL = 0.3 per ms, gL = 4 per ms, bL = 2, aL = 2, C0 = 0.465679, C1 = 0.00834458, C2 = 5.60736e-05, C3 = 1.67471e-07, C4 = 1.87572e-10, CCa0 = 0.489847, CCa1 = 0.035111, CCa2 = 0.000943746, CCa3 = 1.12741e-05, CCa4 = 5.05057e-08, Open = 1.40806e-11, yCa = 0.995434
  alpha = 4 * 1.2 * 0.416 * exp(0.012 * (V - 35))
  beta = 4 * 0.45 * 0.049 * exp((-0.065) * (V - 22))
  alpha_prime = aL * alpha
  beta_prime = beta / bL
  gamma = 0.6 * 0.09233 * CaSS
  omega = 0.25 * 0.01
  C0_to_C1 = 4 * alpha
  C1_to_C2 = 3 * alpha
  C2_to_C3 = 2 * alpha
  C3_to_C4 = alpha
  CCa0_to_CCa1 = 4 * alpha_prime
  CCa1_to_CCa2 = 3 * alpha_prime
  CCa2_to_CCa3 = 2 * alpha_prime
  CCa3_to_CCa4 = alpha_prime
  C1_to_C0 = beta
  C2_to_C1 = 2 * beta
  C3_to_C2 = 3 * beta
  C4_to_C3 = 4 * beta
  CCa1_to_CCa0 = beta_prime
  CCa2_to_CCa1 = 2 * beta_prime
  CCa3_to_CCa2 = 3 * beta_prime
  CCa4_to_CCa3 = 4 * beta_prime
  C0_to_CCa0 = gamma
  C1_to_CCa1 = aL * C0_to_CCa0
  C2_to_CCa2 = aL * C1_to_CCa1
  C3_to_CCa3 = aL * C2_to_CCa2
  C4_to_CCa4 = aL * C3_to_CCa3
  CCa0_to_C0 = omega
  CCa1_to_C1 = CCa0_to_C0 / bL
  CCa2_to_C2 = CCa1_to_C1 / bL
  CCa3_to_C3 = CCa2_to_C2 / bL
  CCa4_to_C4 = CCa3_to_C3 / bL
  a1_C0 = (C0_to_C1 + C0_to_CCa0) * C0
  a2_C0 = C1_to_C0 * C1 + CCa0_to_C0 * CCa0
  d(C0)/dtime = a2_C0 - a1_C0
  a1_C1 = (C1_to_C0 + C1_to_C2 + C1_to_CCa1) * C1
  a2_C1 = C0_to_C1 * C0 + C2_to_C1 * C2 + CCa1_to_C1 * CCa1
  d(C1)/dtime = a2_C1 - a1_C1
  a1_C2 = (C2_to_C1 + C2_to_C3 + C2_to_CCa2) * C2
  a2_C2 = C1_to_C2 * C1 + C3_to_C2 * C3 + CCa2_to_C2 * CCa2
  d(C2)/dtime = a2_C2 - a1_C2
  a1_C3 = (C3_to_C2 + C3_to_C4 + C3_to_CCa3) * C3
  a2_C3 = C2_to_C3 * C2 + C4_to_C3 * C4 + CCa3_to_C3 * CCa3
  d(C3)/dtime = a2_C3 - a1_C3
  a1_C4 = (C4_to_C3 + fL + C4_to_CCa4) * C4
  a2_C4 = C3_to_C4 * C3 + gL * Open + CCa4_to_C4 * CCa4
  d(C4)/dtime = a2_C4 - a1_C4
  d(Open)/dtime = fL * C4 - gL * Open
  a1_Ca0 = (CCa0_to_CCa1 + CCa0_to_C0) * CCa0
  a2_Ca0 = CCa1_to_CCa0 * CCa1 + C0_to_CCa0 * C0
  d(CCa0)/dtime = a2_Ca0 - a1_Ca0
  a1_Ca1 = (CCa1_to_CCa0 + CCa1_to_CCa2 + CCa1_to_C1) * CCa1
  a2_Ca1 = CCa0_to_CCa1 * CCa0 + CCa2_to_CCa1 * CCa2 + C1_to_CCa1 * C1
  d(CCa1)/dtime = a2_Ca1 - a1_Ca1
  a1_Ca2 = (CCa2_to_CCa1 + CCa2_to_CCa3 + CCa2_to_C2) * CCa2
  a2_Ca2 = CCa1_to_CCa2 * CCa1 + CCa3_to_CCa2 * CCa3 + C2_to_CCa2 * C2
  d(CCa2)/dtime = a2_Ca2 - a1_Ca2
  a1_Ca3 = (CCa3_to_CCa2 + CCa3_to_CCa4 + CCa3_to_C3) * CCa3
  a2_Ca3 = CCa2_to_CCa3 * CCa2 + CCa4_to_CCa3 * CCa4 + C3_to_CCa3 * C3
  d(CCa3)/dtime = a2_Ca3 - a1_Ca3
  a1_Ca4 = (CCa4_to_CCa3 + CCa4_to_C4) * CCa4
  a2_Ca4 = CCa3_to_CCa4 * CCa3 + C4_to_CCa4 * C4
  d(CCa4)/dtime = a2_Ca4 - a1_Ca4
  a1_Cainf = 0.82
  yCa_inf = a1_Cainf / (1 + exp((V + 28.5) / 7.8)) + 1 - a1_Cainf
  tau_yCa = 1 / (0.00336336 / (0.5 + exp(V / (-5.539))) + 0.00779047 * exp(V / (-49.5104)))
  d(yCa)/dtime = (yCa_inf - yCa) / tau_yCa
Component COMPUTE_DERIVATIVES_OF_Kv4_3_CHANNEL_STATES
  values: C0Kv43 = 0.908189, C1Kv43 = 0.0343386, C2Kv43 = 0.000487654, C3Kv43 = 3.11551e-06, OKv43 = 7.42912e-09, CI0Kv43 = 0.0349937, CI1Kv43 = 0.0171163, CI2Kv43 = 0.00428472, CI3Kv43 = 0.000564724, OIKv43 = 2.19603e-05, alphaa0Kv43 = 0.543708 per ms, aaKv43 = 0.028983 per mV, betaa0Kv43 = 0.080185 per ms, baKv43 = 0.0468437 per mV, alphai0Kv43 = 0.0498424 per ms, aiKv43 = 0.000373016 per mV, betai0Kv43 = 0.000819482 per ms, biKv43 = 5.374e-08 per mV, f1Kv43 = 1.8936, f2Kv43 = 14.2246, f3Kv43 = 158.574, f4Kv43 = 142.937, b1Kv43 = 6.77348, b2Kv43 = 15.6213, b3Kv43 = 28.7533, b4Kv43 = 524.576
  alpha_act43 = alphaa0Kv43 * exp(aaKv43 * V)
  beta_act43 = betaa0Kv43 * exp((-baKv43) * V)
  alpha_inact43 = alphai0Kv43 * exp((-aiKv43) * V)
  beta_inact43 = betai0Kv43 * exp(biKv43 * V)
  C0Kv43_to_C1Kv43 = 4 * alpha_act43
  C1Kv43_to_C2Kv43 = 3 * alpha_act43
  C2Kv43_to_C3Kv43 = 2 * alpha_act43
  C3Kv43_to_OKv43 = alpha_act43
  CI0Kv43_to_CI1Kv43 = 4 * b1Kv43 * alpha_act43
  CI1Kv43_to_CI2Kv43 = 3 * b2Kv43 * alpha_act43 / b1Kv43
  CI2Kv43_to_CI3Kv43 = 2 * b3Kv43 * alpha_act43 / b2Kv43
  CI3Kv43_to_OIKv43 = b4Kv43 * alpha_act43 / b3Kv43
  C1Kv43_to_C0Kv43 = beta_act43
  C2Kv43_to_C1Kv43 = 2 * beta_act43
  C3Kv43_to_C2Kv43 = 3 * beta_act43
  OKv43_to_C3Kv43 = 4 * beta_act43
  CI1Kv43_to_CI0Kv43 = beta_act43 / f1Kv43
  CI2Kv43_to_CI1Kv43 = 2 * f1Kv43 * beta_act43 / f2Kv43
  CI3Kv43_to_CI2Kv43 = 3 * f2Kv43 * beta_act43 / f3Kv43
  OIKv43_to_CI3Kv43 = 4 * f3Kv43 * beta_act43 / f4Kv43
  C0Kv43_to_CI0Kv43 = beta_inact43
  C1Kv43_to_CI1Kv43 = f1Kv43 * beta_inact43
  C2Kv43_to_CI2Kv43 = f2Kv43 * beta_inact43
  C3Kv43_to_CI3Kv43 = f3Kv43 * beta_inact43
  OKv43_to_OIKv43 = f4Kv43 * beta_inact43
  CI0Kv43_to_C0Kv43 = alpha_inact43
  CI1Kv43_to_C1Kv43 = alpha_inact43 / b1Kv43
  CI2Kv43_to_C2Kv43 = alpha_inact43 / b2Kv43
  CI3Kv43_to_C3Kv43 = alpha_inact43 / b3Kv43
  OIKv43_to_OKv43 = alpha_inact43 / b4Kv43
  a1_C043 = (C0Kv43_to_C1Kv43 + C0Kv43_to_CI0Kv43) * C0Kv43
  a2_C043 = C1Kv43_to_C0Kv43 * C1Kv43 + CI0Kv43_to_C0Kv43 * CI0Kv43
  d(C0Kv43)/dtime = a2_C043 - a1_C043
  a1_C143 = (C1Kv43_to_C2Kv43 + C1Kv43_to_C0Kv43 + C1Kv43_to_CI1Kv43) * C1Kv43
  a2_C143 = C2Kv43_to_C1Kv43 * C2Kv43 + CI1Kv43_to_C1Kv43 * CI1Kv43 + C0Kv43_to_C1Kv43 * C0Kv43
  d(C1Kv43)/dtime = a2_C143 - a1_C143
  a1_C243 = (C2Kv43_to_C3Kv43 + C2Kv43_to_C1Kv43 + C2Kv43_to_CI2Kv43) * C2Kv43
  a2_C243 = C3Kv43_to_C2Kv43 * C3Kv43 + CI2Kv43_to_C2Kv43 * CI2Kv43 + C1Kv43_to_C2Kv43 * C1Kv43
  d(C2Kv43)/dtime = a2_C243 - a1_C243
  a1_C343 = (C3Kv43_to_OKv43 + C3Kv43_to_C2Kv43 + C3Kv43_to_CI3Kv43) * C3Kv43
  a2_C343 = OKv43_to_C3Kv43 * OKv43 + CI3Kv43_to_C3Kv43 * CI3Kv43 + C2Kv43_to_C3Kv43 * C2Kv43
  d(C3Kv43)/dtime = a2_C343 - a1_C343
  a1_O43 = (OKv43_to_C3Kv43 + OKv43_to_OIKv43) * OKv43
  a2_O43 = C3Kv43_to_OKv43 * C3Kv43 + OIKv43_to_OKv43 * OIKv43
  d(OKv43)/dtime = a2_O43 - a1_O43
  a1_I043 = (CI0Kv43_to_C0Kv43 + CI0Kv43_to_CI1Kv43) * CI0Kv43
  a2_I043 = C0Kv43_to_CI0Kv43 * C0Kv43 + CI1Kv43_to_CI0Kv43 * CI1Kv43
  d(CI0Kv43)/dtime = a2_I043 - a1_I043
  a1_I143 = (CI1Kv43_to_CI2Kv43 + CI1Kv43_to_C1Kv43 + CI1Kv43_to_CI0Kv43) * CI1Kv43
  a2_I143 = CI2Kv43_to_CI1Kv43 * CI2Kv43 + C1Kv43_to_CI1Kv43 * C1Kv43 + CI0Kv43_to_CI1Kv43 * CI0Kv43
  d(CI1Kv43)/dtime = a2_I143 - a1_I143
  a1_I243 = (CI2Kv43_to_CI3Kv43 + CI2Kv43_to_C2Kv43 + CI2Kv43_to_CI1Kv43) * CI2Kv43
  a2_I243 = CI3Kv43_to_CI2Kv43 * CI3Kv43 + C2Kv43_to_CI2Kv43 * C2Kv43 + CI1Kv43_to_CI2Kv43 * CI1Kv43
  d(CI2Kv43)/dtime = a2_I243 - a1_I243
  a1_I343 = (CI3Kv43_to_OIKv43 + CI3Kv43_to_C3Kv43 + CI3Kv43_to_CI2Kv43) * CI3Kv43
  a2_I343 = OIKv43_to_CI3Kv43 * OIKv43 + C3Kv43_to_CI3Kv43 * C3Kv43 + CI2Kv43_to_CI3Kv43 * CI2Kv43
  d(CI3Kv43)/dtime = a2_I343 - a1_I343
  a1_OI43 = (OIKv43_to_OKv43 + OIKv43_to_CI3Kv43) * OIKv43
  a2_OI43 = OKv43_to_OIKv43 * OKv43 + CI3Kv43_to_OIKv43 * CI3Kv43
  d(OIKv43)/dtime = a2_OI43 - a1_OI43
Component COMPUTE_DERIVATIVES_OF_Kv1_4_CHANNEL_STATES
  values: f1Kv14 = 0.524651, f2Kv14 = 17.5189, f3Kv14 = 938.588, f4Kv14 = 54749.2, b1Kv14 = 1.00948, b2Kv14 = 1.17101, b3Kv14 = 0.639028, b4Kv14 = 2.12035, alphaa0Kv14 = 1.84002 per ms, aaKv14 = 0.00768548 per mV, betaa0Kv14 = 0.0108175 per ms, baKv14 = 0.0779338 per mV, alphai0Kv14 = 0.00305768 per ms, betai0Kv14 = 2.44936e-06 per ms, C0Kv14 = 0.149374, C1Kv14 = 0.0606795, C2Kv14 = 0.00930314, C3Kv14 = 0.000676404, OKv14 = 3.85187e-05, CI0Kv14 = 0.0442723, CI1Kv14 = 0.00952433, CI2Kv14 = 0.0567397, CI3Kv14 = 0.113123, OIKv14 = 0.556269
  alpha_act14 = alphaa0Kv14 * exp(aaKv14 * V)
  beta_act14 = betaa0Kv14 * exp((-baKv14) * V)
  alpha_inact14 = alphai0Kv14
  beta_inact14 = betai0Kv14
  C0Kv14_to_C1Kv14 = 4 * alpha_act14
  C1Kv14_to_C2Kv14 = 3 * alpha_act14
  C2Kv14_to_C3Kv14 = 2 * alpha_act14
  C3Kv14_to_OKv14 = alpha_act14
  CI0Kv14_to_CI1Kv14 = 4 * b1Kv14 * alpha_act14
  CI1Kv14_to_CI2Kv14 = 3 * b2Kv14 * alpha_act14 / b1Kv14
  CI2Kv14_to_CI3Kv14 = 2 * b3Kv14 * alpha_act14 / b2Kv14
  CI3Kv14_to_OIKv14 = b4Kv14 * alpha_act14 / b3Kv14
  C1Kv14_to_C0Kv14 = beta_act14
  C2Kv14_to_C1Kv14 = 2 * beta_act14
  C3Kv14_to_C2Kv14 = 3 * beta_act14
  OKv14_to_C3Kv14 = 4 * beta_act14
  CI1Kv14_to_CI0Kv14 = beta_act14 / f1Kv14
  CI2Kv14_to_CI1Kv14 = 2 * f1Kv14 * beta_act14 / f2Kv14
  CI3Kv14_to_CI2Kv14 = 3 * f2Kv14 * beta_act14 / f3Kv14
  OIKv14_to_CI3Kv14 = 4 * f3Kv14 * beta_act14 / f4Kv14
  C0Kv14_to_CI0Kv14 = beta_inact14
  C1Kv14_to_CI1Kv14 = f1Kv14 * beta_inact14
  C2Kv14_to_CI2Kv14 = f2Kv14 * beta_inact14
  C3Kv14_to_CI3Kv14 = f3Kv14 * beta_inact14
  OKv14_to_OIKv14 = f4Kv14 * beta_inact14
  CI0Kv14_to_C0Kv14 = alpha_inact14
  CI1Kv14_to_C1Kv14 = alpha_inact14 / b1Kv14
  CI2Kv14_to_C2Kv14 = alpha_inact14 / b2Kv14
  CI3Kv14_to_C3Kv14 = alpha_inact14 / b3Kv14
  OIKv14_to_OKv14 = alpha_inact14 / b4Kv14
  a1_C0 = (C0Kv14_to_C1Kv14 + C0Kv14_to_CI0Kv14) * C0Kv14
  a2_C0 = C1Kv14_to_C0Kv14 * C1Kv14 + CI0Kv14_to_C0Kv14 * CI0Kv14
  d(C0Kv14)/dtime = a2_C0 - a1_C0
  a1_C1 = (C1Kv14_to_C2Kv14 + C1Kv14_to_C0Kv14 + C1Kv14_to_CI1Kv14) * C1Kv14
  a2_C1 = C2Kv14_to_C1Kv14 * C2Kv14 + CI1Kv14_to_C1Kv14 * CI1Kv14 + C0Kv14_to_C1Kv14 * C0Kv14
  d(C1Kv14)/dtime = a2_C1 - a1_C1
  a1_C2 = (C2Kv14_to_C3Kv14 + C2Kv14_to_C1Kv14 + C2Kv14_to_CI2Kv14) * C2Kv14
  a2_C2 = C3Kv14_to_C2Kv14 * C3Kv14 + CI2Kv14_to_C2Kv14 * CI2Kv14 + C1Kv14_to_C2Kv14 * C1Kv14
  d(C2Kv14)/dtime = a2_C2 - a1_C2
  a1_C3 = (C3Kv14_to_OKv14 + C3Kv14_to_C2Kv14 + C3Kv14_to_CI3Kv14) * C3Kv14
  a2_C3 = OKv14_to_C3Kv14 * OKv14 + CI3Kv14_to_C3Kv14 * CI3Kv14 + C2Kv14_to_C3Kv14 * C2Kv14
  d(C3Kv14)/dtime = a2_C3 - a1_C3
  a1_O = (OKv14_to_C3Kv14 + OKv14_to_OIKv14) * OKv14
  a2_O = C3Kv14_to_OKv14 * C3Kv14 + OIKv14_to_OKv14 * OIKv14
  d(OKv14)/dtime = a2_O - a1_O
  a1_CI0 = (CI0Kv14_to_C0Kv14 + CI0Kv14_to_CI1Kv14) * CI0Kv14
  a2_CI0 = C0Kv14_to_CI0Kv14 * C0Kv14 + CI1Kv14_to_CI0Kv14 * CI1Kv14
  d(CI0Kv14)/dtime = a2_CI0 - a1_CI0
  a1_CI1 = (CI1Kv14_to_CI2Kv14 + CI1Kv14_to_C1Kv14 + CI1Kv14_to_CI0Kv14) * CI1Kv14
  a2_CI1 = CI2Kv14_to_CI1Kv14 * CI2Kv14 + C1Kv14_to_CI1Kv14 * C1Kv14 + CI0Kv14_to_CI1Kv14 * CI0Kv14
  d(CI1Kv14)/dtime = a2_CI1 - a1_CI1
  a1_CI2 = (CI2Kv14_to_CI3Kv14 + CI2Kv14_to_C2Kv14 + CI2Kv14_to_CI1Kv14) * CI2Kv14
  a2_CI2 = CI3Kv14_to_CI2Kv14 * CI3Kv14 + C2Kv14_to_CI2Kv14 * C2Kv14 + CI1Kv14_to_CI2Kv14 * CI1Kv14
  d(CI2Kv14)/dtime = a2_CI2 - a1_CI2
  a1_CI3 = (CI3Kv14_to_OIKv14 + CI3Kv14_to_C3Kv14 + CI3Kv14_to_CI2Kv14) * CI3Kv14
  a2_CI3 = OIKv14_to_CI3Kv14 * OIKv14 + C3Kv14_to_CI3Kv14 * C3Kv14 + CI2Kv14_to_CI3Kv14 * CI2Kv14
  d(CI3Kv14)/dtime = a2_CI3 - a1_CI3
  a1_OI = (OIKv14_to_OKv14 + OIKv14_to_CI3Kv14) * OIKv14
  a2_OI = OKv14_to_OIKv14 * OKv14 + CI3Kv14_to_OIKv14 * CI3Kv14
  d(OIKv14)/dtime = a2_OI - a1_OI
Component COMPUTE_REVERSAL_POTENTIALS
  ENa = RT_over_F * ln(Nao / Nai)
  EK = RT_over_F * ln(Ko / Ki)
  a1 = Ko + 0.01833 * Nao
  a2 = Ki + 0.01833 * Nai
  EKs = RT_over_F * ln(a1 / a2)
  ECa = 0.5 * RT_over_F * ln(Cao / Cai)
Component COMPUTE_INa_IKr_IKs_Ito1_IK1_INab_IKp
  values: GKr = 0.0186 mS per uF, GKs = 0.0035 mS per uF, GK1 = 0.125305 mS per uF, GNa = 56.32 mS per uF, GNab = 0.001 mS per uF, KvScale = 0.872, Kv43Frac = 0.889
  PKv14 = (1 - Kv43Frac) * KvScale * 4.2986e-07
  GKv43 = Kv43Frac * KvScale * 0.1
  INa = GNa * (na6 + na7) * (V - ENa)
  fKo = sqrt(Ko / 4)
  IKr = GKr * fKo * OHerg * (V - EK)
  IKs = GKs * (O1ks + O2ks) * (V - EK)
  IKv43 = GKv43 * OKv43 * (V - EK)
  VF_over_RT = V / RT_over_F
  VFsq_over_RT = 1000 * Faraday * VF_over_RT
  a1_K = Ki * exp(VF_over_RT) - Ko
  a2 = exp(VF_over_RT) - 1
  IKv14_K = PKv14 * OKv14 * VFsq_over_RT * a1_K / a2
  a1_Na = Nai * exp(VF_over_RT) - Nao
  IKv14_Na = 0.02 * PKv14 * OKv14 * VFsq_over_RT * a1_Na / a2
  IKv14 = IKv14_K + IKv14_Na
  Ito1 = IKv43 + IKv14
  K1_inf = 1 / (0.94 + exp(1.26 / RT_over_F * (V - EK)))
  IK1 = GK1 * sqrt(Ko / 1) * K1_inf * (V - EK)
  INab = GNab * (V - ENa)
Component COMPUTE_INaK_INaCa_ICab_IpCa
  values: kNaCa = 0.44 uA per uF, KmNa = 87.5 mM, KmCa = 1.38 mM, ksat = 0.2, eta = 0.35, INaKmax = 2.387 uA per uF, KmNai = 20 mM, KmKo = 1.5 mM, IpCamax = 0.05 uA per uF, KmpCa = 0.0005 mM, GCab = 7.684e-05 mS per uF
  ICab = GCab * (V - ECa)
  IpCa = IpCamax * Cai / (KmpCa + Cai)
  VF_over_RT = V / RT_over_F
  sigma = (exp(Nao / 67.3) - 1) / 7
  a1_Na = 1 + 0.1245 * exp((-0.1) * VF_over_RT)
  a2_Na = 0.0365 * sigma * exp((-1.33) * VF_over_RT)
  fNaK = 1 / (a1_Na + a2_Na)
  a1_K = Ko / (Ko + KmKo)
  a2_K = 1 + (KmNai / Nai)^1.5
  INaK = INaKmax * fNaK * a1_K / a2_K
  a1_ncx = exp(eta * VF_over_RT) * Nai^3 * Cao
  a2_ncx = exp((eta - 1) * VF_over_RT) * Nao^3 * Cai
  a3_ncx = 1 + ksat * exp((eta - 1) * VF_over_RT)
  a4_ncx = KmCa + Cao
  a5_ncx = (KmNa^3 + Nao^3) / 5000
  INaCa = kNaCa * (a1_ncx - a2_ncx) / (a4_ncx * a3_ncx * a5_ncx)
Component COMPUTE_ICa_ICaK
  values: ICahalf = -0.265 uA per uF, Pscale = 7
  PK = Pscale * 4.574e-07
  PCa = {Pscale * 0.0002469 if iso = 0; otherwise 1.5 * Pscale * 0.0002469}
  VF_over_RT = V / RT_over_F
  VFsq_over_RT = 1000 * Faraday * VF_over_RT
  a1_Ca = 0.001 * exp(2 * VF_over_RT) - Cao * 0.341
  a2_Ca = exp(2 * VF_over_RT) - 1
  ICamax = PCa * 4 * VFsq_over_RT * a1_Ca / a2_Ca
  ICa = ICamax * yCa * Open
  Icabar = {0 if ICamax >= 0; otherwise ICamax}
  PKprime = PK / (1 + Icabar / ICahalf)
  a1_K = Ki * exp(VF_over_RT) - Ko
  a2_K = exp(VF_over_RT) - 1
  ICaK = PKprime * Open * yCa * VFsq_over_RT * a1_K / a2_K
Component INa
  values: na1 = 0.111285, na2 = 0.048102, na3 = 0.00779693, na4 = 0.0005617, na5 = 1.51746e-05, na6 = 1.02119e-07, na7 = 1.93499e-08, na8 = 0.368583, na9 = 0.312463, na10 = 0.0993399, na11 = 0.0140432, na12 = 0.000750074, na13 = 0.0370605, TNa = 294.16 kelvin
  FoverRT = 1 / RToverF
  KToverH = 1.381e-23 * TNa / 6.626e-31
  RTNa = Rgas * TNa
  RTNaF = Rgas * TNa / Faraday
  Temp_Scale = 1.38862
  alpha1 = Temp_Scale * KToverH * exp((-114007) / RTNa + 224.114 / Rgas + 0.286374 * V / RTNaF)
  beta1 = Temp_Scale * KToverH * exp((-272470) / RTNa + 708.146 / Rgas + (-2.28528) * V / RTNaF)
  gamma1 = Temp_Scale * KToverH * exp((-196337) / RTNa + 529.952 / Rgas + 2.78085 * V / RTNaF)
  Delta1 = Temp_Scale * KToverH * exp((-133690) / RTNa + 229.205 / Rgas + (-1.55804) * V / RTNaF)
  On = Temp_Scale * KToverH * exp((-62123.1) / RTNa + 39.295 / Rgas + 0.288816 * V / RTNaF)
  Of = Temp_Scale * KToverH * exp((-97657.8) / RTNa + 1.51 / Rgas + 0.0684862 * V / RTNaF)
  GammaGamma = Temp_Scale * KToverH * exp(116431 / RTNa + (-578.317) / Rgas + 0.764126 * V / RTNaF)
  DeltaDelta = Temp_Scale * KToverH * exp((-55700.7) / RTNa + (-130.639) / Rgas + (-3.64982) * V / RTNaF)
  epsilon = Temp_Scale * KToverH * exp((-85800.4) / RTNa + 70.078 / Rgas)
  omega_na = Temp_Scale * KToverH * exp((-121955) / RTNa + 225.175 / Rgas)
  rho = Temp_Scale * KToverH * exp((-147814) / RTNa + 338.915 / Rgas + 2.136 * V / RTNaF)
  mu = Temp_Scale * KToverH * exp((-121322) / RTNa + 193.265 / Rgas + (-1.7429) * V / RTNaF)
  Cn = Temp_Scale * KToverH * exp((-287913) / RTNa + 786.217 / Rgas)
  Cf = Temp_Scale * KToverH * exp((-59565.2) / RTNa + 0.00711 / Rgas)
  parameter_a = 1.40043
  k12 = 4 * alpha1
  k23 = 3 * alpha1
  k34 = 2 * alpha1
  k45 = alpha1
  k56 = gamma1
  k67 = epsilon
  k89 = k12 * parameter_a
  k910 = k23 * parameter_a
  k1011 = k34 * parameter_a
  k1112 = k45 * parameter_a
  k1213 = GammaGamma
  k57 = rho
  k21 = beta1
  k32 = 2 * beta1
  k43 = 3 * beta1
  k54 = 4 * beta1
  k65 = Delta1
  k76 = omega_na
  k98 = k21 / parameter_a
  k109 = k32 / parameter_a
  k1110 = k43 / parameter_a
  k1211 = k54 / parameter_a
  k1312 = DeltaDelta
  k75 = mu
  k81 = Cf
  k92 = k81 / parameter_a
  k103 = k92 / parameter_a
  k114 = k103 / parameter_a
  k125 = k114 / parameter_a
  k136 = Of
  k18 = Cn
  k29 = k18 * parameter_a
  k310 = k29 * parameter_a
  k411 = k310 * parameter_a
  k512 = k411 * parameter_a
  k613 = On
  d(na1)/dtime = (-(k18 + k12)) * na1 + k21 * na2 + k81 * na8
  d(na2)/dtime = k12 * na1 - (k21 + k23 + k29) * na2 + k32 * na3 + k92 * na9
  d(na3)/dtime = k23 * na2 - (k32 + k34 + k310) * na3 + k43 * na4 + k103 * na10
  d(na4)/dtime = k34 * na3 - (k43 + k45 + k411) * na4 + k54 * na5 + k114 * na11
  d(na5)/dtime = k45 * na4 - (k54 + k56 + k57 + k512) * na5 + k65 * na6 + k75 * na7 + k125 * na12
  d(na6)/dtime = k56 * na5 - (k65 + k67 + k613) * na6 + k76 * na7 + k136 * na13
  d(na7)/dtime = k57 * na5 + k67 * na6 - (k75 + k76) * na7
  d(na8)/dtime = k18 * na1 - (k81 + k89) * na8 + k98 * na9
  d(na9)/dtime = k29 * na2 + k89 * na8 - (k98 + k92 + k910) * na9 + k109 * na10
  d(na10)/dtime = k310 * na3 + k910 * na9 - (k1011 + k103 + k109) * na10 + k1110 * na11
  d(na11)/dtime = k411 * na4 + k1011 * na10 - (k1110 + k114 + k1112) * na11 + k1211 * na12
  d(na12)/dtime = k512 * na5 + k1112 * na11 - (k1211 + k125 + k1213) * na12 + k1312 * na13
  d(na13)/dtime = k613 * na6 + k1213 * na12 - (k1312 + k136) * na13
Component IKr
  values: T_Const_HERG = 5.32, A0_HERG = 0.0171476 per ms, B0_HERG = 0.0330461 per mV, A1_HERG = 0.0396933 per ms, B1_HERG = -0.0430605 per mV, A2_HERG = 0.0205745 per ms, B2_HERG = 0.0261741 per mV, A3_HERG = 0.00134367 per ms, B3_HERG = -0.0269139 per mV, A4_HERG = 0.106663 per ms, B4_HERG = 0.00568909 per mV, A5_HERG = 0.00646394 per ms, B5_HERG = -0.0453664 per mV, A6_HERG = 8.03937e-05 per ms, B6_HERG = 6.98089e-07 per mV, C1Herg = 0.994948, C2Herg = 0.000595654, C3Herg = 0.000228183, OHerg = 0.00120285, IHerg = 0.00024379
  C2H_to_C3H = T_Const_HERG * 0.0260836
  C3H_to_C2H = T_Const_HERG * 0.14833
  C1H_to_C2H = T_Const_HERG * A0_HERG * exp(B0_HERG * V)
  C2H_to_C1H = T_Const_HERG * A1_HERG * exp(B1_HERG * V)
  C3H_to_OH = T_Const_HERG * A2_HERG * exp(B2_HERG * V)
  OH_to_C3H = T_Const_HERG * A3_HERG * exp(B3_HERG * V)
  OH_to_IH = T_Const_HERG * A4_HERG * exp(B4_HERG * V)
  IH_to_OH = T_Const_HERG * A5_HERG * exp(B5_HERG * V)
  C3H_to_IH = T_Const_HERG * A6_HERG * exp(B6_HERG * V)
  IH_to_C3H = OH_to_C3H * IH_to_OH * C3H_to_IH / (C3H_to_OH * OH_to_IH)
  d(C1Herg)/dtime = C2H_to_C1H * C2Herg - C1H_to_C2H * C1Herg
  a1_C2 = C1H_to_C2H * C1Herg + C3H_to_C2H * C3Herg
  a2_C2 = (C2H_to_C1H + C2H_to_C3H) * C2Herg
  d(C2Herg)/dtime = a1_C2 - a2_C2
  a1_C3 = C2H_to_C3H * C2Herg + OH_to_C3H * OHerg + IH_to_C3H * IHerg
  a2_C3 = (C3H_to_IH + C3H_to_OH + C3H_to_C2H) * C3Herg
  d(C3Herg)/dtime = a1_C3 - a2_C3
  a1_O = C3H_to_OH * C3Herg + IH_to_OH * IHerg
  a2_O = (OH_to_C3H + OH_to_IH) * OHerg
  d(OHerg)/dtime = a1_O - a2_O
  a1_I = C3H_to_IH * C3Herg + OH_to_IH * OHerg
  a2_I = (IH_to_C3H + IH_to_OH) * IHerg
  d(IHerg)/dtime = a1_I - a2_I
Component IKs
  values: C0ks = 0.938065, C1ks = 0.0360526, O1ks = 5.6546e-07, O2ks = 0.0258819
  C0ks_C1ks = 0.00795601
  C1ks_O1ks = 0.0396672
  O1ks_O2ks = 0.00767254 * exp(0.0866295 * V)
  O1ks_C1ks = 0.00700807 * exp((-0.149998) * V)
  O2ks_O1ks = 0.00379738 * exp((-0.0142567) * V)
  C1ks_C0ks = 0.216256 * exp((-1.88912e-05) * V)
  d(C0ks)/dtime = (-C0ks_C1ks) * C0ks + C1ks_C0ks * C1ks
  d(C1ks)/dtime = C0ks_C1ks * C0ks - (C1ks_C0ks + C1ks_O1ks) * C1ks + O1ks_C1ks * O1ks
  d(O1ks)/dtime = C1ks_O1ks * C1ks - (O1ks_C1ks + O1ks_O2ks) * O1ks + O2ks_O1ks * O2ks
  d(O2ks)/dtime = O1ks_O2ks * O1ks - O2ks_O1ks * O2ks